A lipid-related gene of Macaca mulatta (LIPID MAPS Proteome Database).

Summary: colocalized with activated GPI-linked cell adhesion molecules at the plasma membrane where transmembrane signaling may occur [RGD, Feb 2006]

This is Flot1, flotillin 1 (Macaca mulatta).